Pathway figure: Proposed mechanism of the priming phase of complement-induced liver regeneration
Paper: Systems analysis of the complement-induced priming phase of liver regeneration. Jun S. Min, et al. J Immunol. ;197(6):2500-2508. PMC5038987, F6
Possible Homo sapiens genes, matched automatically to the figure's text: HMGCR, CH25H, SOCS3
Possible Mus musculus genes, matched automatically to the figure's text: Hmgcr, Saa, Ch25h, Socs3

Caption: The proposed mechanism of the priming phase of complement-induced liver regeneration. Complement activation induced by liver injury or PHx increases the concentration of the complement effector proteins, C3a and C5a, which bind to the nearby Kupffer cells to release TNFα. TNFα then binds to the receptors on hepatocytes to initiate the MAPK pathway and its downstream immediate-early genes such as c-fos and SOCS3. This leads to activation of acute phase proteins such as SAA that can replace the lipoprotein of HDL to form acute-phase HDL. Acute-phase HDL promotes lower cholesterol efflux than native HDL, which causes hepatocytes to respond by activating LXR through oxysterols to reduce cholesterol biosynthesis for stable cholesterol levels. TNFα can also inhibit insulin signaling, potentially through the MAPK pathway, which then reduces the expression of HMGCR, a key enzyme in cholesterol biosynthesis. The reduced cholesterol biosynthesis allows hepatocytes to use their cellular resources to meet other metabolic demands required for upcoming prolonged proliferation of liver regeneration.
